EC 4.1.3.26: 3-Hydroxy-3-isohexenylglutaryl-CoA lyase (BRENDA)
Reaction: 3-Hydroxy-3-(4-methylpent-3-en-1-yl)glutaryl-CoA = 7-methyl-3-oxooct-6-enoyl-CoA + acetate
Class: Lyases > Carbon-carbon lyases > Oxo-acid-lyases
Synonyms: Lyase, 3-hydroxy-3-isohexenylglutaryl coenzyme A, beta-Hydroxy-beta-isohexenylglutaryl CoA-lyase, Hydroxyisohexenylglutaryl-CoA:acetatelyase, 3-Hydroxy-3-isohexenylglutaryl coenzyme A lyase, Hydroxyisohexenylglutaryl CoA:acetate lyase, 3-hydroxy-3-(4-methylpent-3-en-1-yl)-glutaryl-CoA isopentenyl-acetoacetyl-CoA-lyase, 3-hydroxy-3-isohexenylglutaryl-CoA lyase, HIHG-CoA lyase, LiuE
KEGG pathways: Biosynthesis of secondary metabolites; Geraniol degradation
MetaCyc pathways: cis-geranyl-CoA degradation

Seubert, W.; Fass, E. Untersuchungen über den bakteriellen Abbau von Isoprenoiden. IV. Reinigung und Eigenschaften der beta-Isohexenylglutaconyl-CoA-hydratase und beta-Hydroxy-beta-isohexenylglutaryl-CoA-lyase (1964), Biochem. Z., 341, 23-34.
Organisms: Pseudomonas citronellolis
Natural substrates and products: involved in the degradation of the branched carbon skeletons of geraniol and farnesol
Substrates and products: Hydroxyisohexenylglutaryl-CoA -> 3-Ketoacyl-CoA derivative + acetate

Chavez-Aviles, M.; Diaz-Perez, A.L.; Campos-Garcia, J. The bifunctional role of LiuE from Pseudomonas aeruginosa, displays additionally HIHG-CoA lyase enzymatic activity (2010), Mol. Biol. Rep., 37, 1787-1791.
Organisms: Pseudomonas aeruginosa PAO1
Protein: liuE (Q9I2A0)
Substrates and products: 3-hydroxy-3-isohexenylglutaryl-CoA -> 7-methyl-3-oxo-6-octenyl-CoA + acetate
Function: metabolism (LiuE displays a bifunctional role in both the leucine/isovalerate and acyclic terpenes catabolic pathways, LiuE shows enzymatic activity of HMG-CoA lyase and also HIHG-CoA lyase activity)
Subunits: x * 33000, SDS-PAGE
Molecular weight: 33000 Da (x * 33000, SDS-PAGE)
Cloning: His-tagged protein expressed in Escherichia coli JM101
Purification: by affinity chromatography, more than 98% purified
Names used: 3-hydroxy-3-isohexenylglutaryl-CoA lyase; HIHG-CoA lyase; LiuE